A pathway in Homo sapiens.

Interactions (the order is not curated; it follows the arrows of the diagram):
1. H₂O binds C3:H₂O complex
2. C3:H₂O complex + CFB binds CFP:CFBb:C3:H₂O complex + CFBa (catalysed by (CFD, Mg²⁺); PMID 32116493, 33670154)
3. C3 binds C3:H₂O complex (PMID 33670154)
4. C3 leads to C3a
5. C3 leads to C3b (catalysed by CFBb:C3b:CFP complex, CFP:CFBb:C3:H₂O complex; PMID 32116493, 31439935, 30886620)
6. C3 leads to C3b + C3a (catalysed by (C4b, C2b), CFBb:C3b:CFP complex; inhibited by (CR1, CSMD1); PMID 32116493, 33670154, 31439935)
7. C3b is converted to C3bi (catalysed by CFI; PMID 32116493)
8. C3b leads to C3f (PMID 17051160)
9. C3b binds CFBb:C3b:CFP complex
10. C3bi stimulates CR2 (PMID 28258193)
11. C3bi leads to C3dg (catalysed by CFI; PMID 30886620)
12. C3bi is converted to C3c (PMID 17051160)
13. C3bi stimulates ITGAX:ITGB2 complex (PMID 28258193)
14. C3bi stimulates ITGB2:ITGAM complex (PMID 28258193)
15. CR2 stimulates ([Antigen processing and presentation], [B cell activation]) (PMID 7753047)
16. C3dg stimulates CR2 (PMID 30886620)
17. C3dg stimulates CR2 (stimulated by IFNG; PMID 33599083)
18. ITGAX:ITGB2 complex stimulates [Phagocytosis]
19. ITGB2:ITGAM complex stimulates [Phagocytosis] (PMID 28258193)
20. CFBb:C3b:CFP complex binds CFBb:2xC3b:CFP complex (PMID 32116493)
21. C3b stimulates [Opsonisation]
22. C3b stimulates CR1 (PMID 18560619)
23. C3b binds CFBb:2xC3b:CFP complex
24. C3b binds C3b:C2b:C4b complex
25. C3b leads to C3b (PMID 29606485)
26. CR1 stimulates [Phagocytosis] (PMID 28258193)
27. C3b stimulates ITGB2:ITGAM complex
28. ITGB2:ITGAM complex stimulates [Phagocytosis]
29. FASLG stimulates FAS (PMID 6321612)
30. FAS stimulates (DEDD, CAP1)
31. (DEDD, CAP1) cleaves (CASP8, CASP10)
32. (CASP8, CASP10) cleaves (CASP7, CASP3) (PMID 6321612)
33. (CASP7, CASP3) stimulates Apoptosis
34. CFP modifies CFP:CFBb:C3:H₂O complex
35. Antibodies binds Antigen
36. Antibodies stimulates C1QB:C1QA:C1QC complex
37. C1QB:C1QA:C1QC complex cleaves C1R (PMID 32116493)
38. C1QB:C1QA:C1QC complex leads to C1QB:C1QA:C1QC complex (stimulated by Phosphatidylserine)
39. C1R cleaves C1S (PMID 32116493)
40. C1QB:C1QA:C1QC complex binds C3b (PMID 31175934)
41. CYCS [mitochondria] leads to CYCS (catalysed by (BAK1, BAX); PMID 6321612)
42. CYCS binds APAF1:CYCS complex
43. APAF1:CYCS complex cleaves CASP9
44. CASP9 cleaves (CASP7, CASP3) (PMID 6321612)
45. HTRA2 [mitochondria] leads to (HTRA2, DIABLO) (catalysed by (BAK1, BAX); PMID 6321612)
46. (HTRA2, DIABLO) inhibits XIAP (PMID 6321612)
47. XIAP inhibits CASP9
48. XIAP inhibits (CASP7, CASP3) (PMID 6321612)
49. SERPING1 inhibits C1QB:C1QA:C1QC complex (PMID 22715882)
50. SUSD4 inhibits MBP:FCN3:COLEC10:COLEC12:MBL1P:MBL2:FCN1:FCN2:COLEC11 complex
51. SUSD4 inhibits C1QB:C1QA:C1QC complex
52. MBP:FCN3:COLEC10:COLEC12:MBL1P:MBL2:FCN1:FCN2:COLEC11 complex stimulates MASP1 (PMID 32116493)
53. MASP1 stimulates MASP2 (PMID 32116493)
54. DIABLO [mitochondria] leads to (HTRA2, DIABLO)
55. CFH inhibits C3b
56. CFH inhibits CFBb:C3b:CFP complex (PMID 31439935)
57. C1QA [nucleus] -> C1QA [nucleus] (transcription/translation) (stimulated by TGFB3:TGFB2:TGFB1 complex; PMID 33670154, 22715882, 29606485)
58. C1QA [nucleus] binds C1QB:C1QA:C1QC complex
59. C1QB:C1QA:C1QC complex leads to C1QB:C1QA:C1QC complex
60. APAF1 binds APAF1:CYCS complex (PMID 6321612)
61. BID is converted to tBID (catalysed by (CASP8, CASP10); PMID 6321612)
62. tBID stimulates (BAK1, BAX) (PMID 6321612)
63. C1QB [nucleus] -> C1QB [nucleus] (transcription/translation) (stimulated by TGFB3:TGFB2:TGFB1 complex; PMID 33670154, 22715882, 29606485)
64. C1QB [nucleus] binds C1QB:C1QA:C1QC complex
65. C2:C4B:C4A complex is converted to (C4b, C2b) + (C4a, C2a) (catalysed by C1S, MASP2; PMID 32116493, 33670154)
66. (C4b, C2b) binds C3b:C2b:C4b complex (PMID 32116493)
67. CFB leads to CFBa (PMID 33670154)
68. CFB is converted to CFBb (catalysed by CFD; PMID 32116493)
69. CFBb binds CFBb:C3b:CFP complex (PMID 32116493)
70. C1QC [nucleus] -> C1QC [nucleus] (transcription/translation) (stimulated by TGFB3:TGFB2:TGFB1 complex; PMID 33670154, 22715882, 29606485)
71. C1QC [nucleus] binds C1QB:C1QA:C1QC complex
72. CFP binds CFBb:C3b:CFP complex
73. (C4a, C2a) stimulates ([Inflammation], [Chemotaxis])
74. CD55:CD46:CR1:CFH:CFI complex inhibits (C4b, C2b)
75. CD55:CD46:CR1:CFH:CFI complex inhibits C3b:C2b:C4b complex
76. CASP3 -- CASP3
77. CASP3 stimulates PLSCR1:PLSCR4:PLSCR3 complex
78. CASP3 inhibits ATP8B2:ATP11C:ATP11A:ATP10A:ATP8B3:ATP8B1 complex (PMID 31175934)
79. C4BPB:C4BPA:CD55:CD46:CR1:CFI complex inhibits CFBb:C3b:CFP complex
80. C4BPB:C4BPA:CD55:CD46:CR1:CFI complex inhibits CFBb:2xC3b:CFP complex
81. C3a stimulates C3AR1
82. C3AR1 stimulates ([Vasoconstriction], [Inflammation], [Chemotaxis])
83. CX3CL1 leads to CX3CL1
84. CX3CL1 stimulates CX3CR1 (PMID 31175934)
85. CX3CR1 stimulates [Phagocytosis]
86. C5 leads to C5a
87. C5 is converted to C5b (catalysed by C3b:C2b:C4b complex, CFBb:2xC3b:CFP complex; PMID 32116493, 33670154)
88. C5a stimulates C5AR2:C5AR1 complex (this step stimulates C5AR2:C5AR1 complex)
89. C5AR2:C5AR1 complex stimulates ([Vasoconstriction], [Inflammation], [Chemotaxis])
90. C5b binds C6:C8A:C7:C8G:C8B:C5b complex (inhibited by VTN; PMID 32116493, 18560619, 31439935)
91. C6:C8A:C7:C8G:C8B:C5b complex binds C9:C7:C8G:C8A:C6:C8B:C5b complex (inhibited by (CLU, CD59); PMID 30886620, 28345259)
92. C9:C7:C8G:C8A:C6:C8B:C5b complex stimulates [Cell lysis]
93. Phosphatidylserine:Phosphoethanolamine complex + ATP is converted to Phosphatidylserine:Phosphoethanolamine complex + (Pi, ADP) (catalysed by ATP8B2:ATP11C:ATP11A:ATP10A:ATP8B3:ATP8B1 complex)
94. C7:C8G:C8A:C6:C8B complex binds C6:C8A:C7:C8G:C8B:C5b complex
95. GAS6:PROS1 complex binds Phosphatidylserine
96. GAS6:PROS1 complex stimulates MERTK:AXL:TYRO3 complex
97. Phosphatidylserine <=> Phosphatidylserine (requires Ca²⁺; catalysed by PLSCR1:PLSCR4:PLSCR3 complex)
98. MERTK:AXL:TYRO3 complex stimulates [Phagocytosis]
99. MFGE8 binds Phosphatidylserine
100. MFGE8 stimulates ITGB3:ITGAV complex
101. ITGB3:ITGAV complex stimulates [Phagocytosis]
102. C5AR2:C5AR1 complex stimulates PRKCZ
103. PRKCZ stimulates PRKCI:PARD6B:PARD6A:PARD6G:PARD3 complex; PRKCI:PARD6B:PARD6A:PARD6G:PARD3 complex stimulates PRKCZ
104. PRKCI:PARD6B:PARD6A:PARD6G:PARD3 complex stimulates CRB2:CRB1:PATJ:MPP5 (PALS1) complex; CRB2:CRB1:PATJ:MPP5 (PALS1) complex stimulates PRKCI:PARD6B:PARD6A:PARD6G:PARD3 complex (PMID 16525119)
105. PRKCI:PARD6B:PARD6A:PARD6G:PARD3 complex stimulates [Cell polarity] (PMID 29606485)
106. PRKCI:PARD6B:PARD6A:PARD6G:PARD3 complex inhibits SCRIB:LLGL2:DLGAP5 complex (PMID 16525119)
107. PRKCI:PARD6B:PARD6A:PARD6G:PARD3 complex inhibits MARK3:MARK2:MARK1 complex; MARK3:MARK2:MARK1 complex inhibits PRKCI:PARD6B:PARD6A:PARD6G:PARD3 complex (PMID 16525119)
108. SCRIB:LLGL2:DLGAP5 complex inhibits PRKCI:PARD6B:PARD6A:PARD6G:PARD3 complex (PMID 16525119)
109. C9 binds C9:C7:C8G:C8A:C6:C8B:C5b complex
110. CSMD1 inhibits C9:C7:C8G:C8A:C6:C8B:C5b complex (PMID 33670154, 31439935, 28345259)

Genes and proteins (106): HTRA2, BAK1, PRKCI, MARK3, XIAP, PARD6B, PRKCZ, C5AR2, GAS6, SCRIB, MERTK, FASLG, CRB2, MFGE8, CX3CR1, LLGL2, ITGB3, MARK2, CRB1, PARD6A, DIABLO, PROS1, PATJ, DLGAP5, DEDD, FAS, MARK1, CASP7, AXL, ITGAV, CYCS, PARD6G, CASP9, TYRO3, BAX, PALS1, PARD3, BID, IFNG, CASP8, CAP1, CASP10, APAF1, CX3CL1, C6, ATP8B2, CR1, CD55, TGFB3, MBP, CR2, ITGB2, FCN3, CD46, C1R, C4BPB, CFP, COLEC10, C4BPA, COLEC12, C5, C8A, C3, PLSCR1, C7, VTN, CFD, TGFB2, PLSCR4, SERPING1, TGFB1, MBL1P, C8G, ATP11C, CFB, C5AR1, CFH, MBL2, FCN1, C2, MASP2, ITGAM, CSMD1, ITGAX, C4B, C1QB, FCN2, ATP11A, COLEC11, C1QA, C3AR1, ATP10A, C8B, ATP8B3, C1QC, C4A, C1S, SUSD4, CASP3, CFI, CLU, C9, ATP8B1, PLSCR3, MASP1, CD59

Metabolites: Ca²⁺ (CHEBI:29108), H₂O (CHEBI:15377), Pi (CHEBI:24838), Mg²⁺ (CHEBI:18420), ATP (CHEBI:30616), ADP (ChEBI 456216), Phosphatidylserine (CHEBI:18303), Phosphoethanolamine (CHEBI:17553)

This is the pathway: Complement system in neuronal development and plasticity
Homo sapiens pathway, WikiPathways WP5090
Classified as: astrocyte; signaling pathway pertinent to the brain and nervous system; complement system pathway; neuron; neurodevelopmental disorder pathway; neural progenitor cell; microglial cell

The complement system can be activated through the classical, alternative or leptin pathway. Antigen-antibody complexes are recognised by C1q, which causes the sequential cleavages of C1r and C1s (classical pathway). Collectins and ficolins bind to MBL-associated serine proteases (lectin pathway). Activation of the alternative pathway involves spontaneous hydrolysis of C3 and subsequent cleavages by factors B, D and I. All cascades converge into a common pathway producing opsonins (C3b) that target cells for phagocytosis. Upon increasing activation, subcomponents C5b-C9 form the membrane attack complex (MAC), which induces cellular lysis. Smaller anaphylatoxins (C3a, C4a and C5a) mediate chemotaxis of immune cells and vasoactivation. Furthermore, complement regulator proteins such as SERPING1, Factor H, CSMD1 and CD59 negatively regulate the cascade. 

Additionally, C3d/CR2 signaling inhibits adult NPC proliferation (green). Anaphylatoxins and lectin components enhance migration (green). C5a-C5aR1 signaling contributes to NPC polarity and proliferation (blue). Apoptotic signaling, TGFβ, C1q, C3b and CR3 mediate selective synaptic pruning of weak synapses.

Linked pathways: Antigen processing and presentation; Proliferation; Cell migration; Cell lysis; B cell activation; Vasoconstriction; Cell polarity; Inflammation; Opsonisation; Chemotaxis; Phagocytosis
Diagram labels: Synaptic pruning; Microbe Pathogen; Astrocytes; Neuron; Tickover; Mitochondria; Nucleus; Hippocampal neurogenesis and migration; NPC; Cytosol; Cell membrane; External granular Layer; Internal granule Layer; Extracellular matrix; Apical; Legend; mim-binding; GeneProduct; Data node of a gene or its product; Symmetric division; mim-conversion; Metabolite; Data node of a metabolite; Basolateral; mim-stimulation; Data node of a proteolytic fragment; Microglia; MAC; Pathway; Data node of a pathway; mim-catalysis; mim-inhibition; Translocation; Necessary stimulation; mim-cleavage; Neuronal Progenitor Cell; Embryonic NPC proliferation
Notes on components:
- CD46: Membrane Cofactor Protein
- tBID: Truncated BID
Literature for components:
- MFGE8: PMID 22403545
- CR1: PMID 30886620
- CFH: PMID 18560619
- C3AR1: PMID 30886620
- SUSD4: PMID 28345259
- CFI: PMID 32116493, 30886620
- CD59: PMID 31439935
- Phosphatidylserine: PMID 31175934
- CR2: PMID 29606485
References:
- M D’Amelio et al. (2010) Neuronal caspase-3 signaling: not only cell death Cell Death Differ.. PMID 6321612
- P4-ATPases: lipid flippases in cell membranes . PMID 24077738
- Papanastasiou M et al. (2017) Structural Implications for the Formation and Function of the Complement Effector Protein iC3b J Immunol.. PMID 28258193
- Stephan AH et al. (2012) The complement system: an unexpected role in synaptic pruning during development and disease Annu Rev Neurosci.. PMID 22715882
- Carpanini SM et al. (2019) Therapeutic Inhibition of the Complement System in Diseases of the Central Nervous System Front Immunol.. PMID 30886620
- Woo JJ et al. (2020) The complement system in schizophrenia: where are we now and what's next? Mol Psychiatry.. PMID 31439935
- Suzuki A et al. (2006) The PAR-aPKC system: lessons in polarity J Cell Sci.. PMID 16525119
- Mayilyan KR et al. (2008) The complement system in schizophrenia Drug News Perspect.. PMID 18560619
- Barel M et al. (1995) Binding sites of the Epstein-Barr virus and C3d receptor (CR2, CD21) for its three intracellular ligands, the p53 anti-oncoprotein, the p68 calcium binding protein and the nuclear p120 ribonucleoprotein Mol Immunol.. PMID 7753047
- JJ Neher et al. (2012) Primary phagocytosis of neurons by inflamed microglia: potential roles in neurodegeneration Frontiers in Pharmacology. PMID 22403545
- Nonaka S et al. (2019) Microglial clearance of focal apoptotic synapses Neuroscience Letters. PMID 31175934
- Janssen BJ et al. (2006) Structure of C3b reveals conformational changes that underlie complement activity Nature. PMID 17051160
- Coulthard LG et al. (2018) Complement: The Emerging Architect of the Developing Brain Trends Neurosci.. PMID 29606485
- Blom AM (2017) The role of complement inhibitors beyond controlling inflammation J Intern Med.. PMID 28345259
- Hogenaar JTT et al. (2021) Schizophrenia: Complement Cleaning or Killing Genes (Basel).. PMID 33670154
- Fatoba O et al. (2021) Complement cascade functions during brain development and neurodegeneration FEBS J.. PMID 33599083
- Magdalon J et al. (2020) Complement System in Brain Architecture and Neurodevelopmental Disorders Front Neurosci.. PMID 32116493